Reactions and enzymes of one metabolic pathway
- choline trimethylamine-lyase (EC 4.3.99.4): choline = trimethylamine + acetaldehyde
   note: natural substrates
   ids: MetaCyc RXN-13946; BRENDA BR50480
Gene names in square brackets are Swiss-Prot proteins with that EC number.

Pathway: choline degradation III (MetaCyc pathway; reactions matched in BKMS-react)